# yofA regulon

Organism: Bacillus subtilis subsp. subtilis str. 168
Source: Abasy Atlas

Activated targets (2):
- ftsW (BSU14850), lipid II flippase FtsW: weak evidence
- pyc (BSU14860), pyruvate carboxylase: weak evidence

Regulator gene: BSU18420, transcriptional regulator (LysR family)
